Organism: Homo sapiens

Regulation collected from pathway and interaction resources:
- PINK1 (Serine/threonine-protein kinase PINK1, mitochondrial) activates [this gene product] [DIP, IntAct, SIGNOR, SPIKE, Wang; PMID 17579517, 28358377]
- TGFBR1 (TGF-beta receptor type-1) acts on [this gene product] [HPRD, NetPath, PhosphoPoint, SPIKE, Wang; PMID 11278302, 9545258]
- MAPK3 (Mitogen-activated protein kinase 3) acts on [this gene product] [PhosphoSite; PMID 28099845]
- TGFBR2 (TGF-beta receptor type-2) acts on [this gene product] [HPRD, NetPath, PhosphoPoint; PMID 11278302]
- Signalling regulators without a cited paper, each activates [this gene product]: FAS [Wang]
- Signalling regulators without a cited paper, each acts on [this gene product]: MAPK1 [PhosphoSite]
- MYC (Myc proto-oncogene protein) induces transcription of [this gene product] [RegNetwork, TFactS, TRED, DoRothEA confidence A; PMID 11983916]
- Phosphorylation at Ser511 by MAPK3 [PhosphoSite]; MAPK1 [PhosphoSite]
- Binding partners, no direction known: EXT1 [HPRD, Lit-BM-17; PMID 10545594]; EXT2 [HPRD, Lit-BM-17; PMID 10545594]; RB1 [ELM, HINT, HPRD, LMPID, Lit-BM-17; PMID 8756626, 9312071]; SMAD4 [HPRD, NetPath, SPIKE, Wang; PMID 11278302]; TLR1 [HPRD, InnateDB; PMID 16482509]; TLR6 [HPRD, InnateDB; PMID 16482509]; TNFRSF1A [DIP, HPRD, NetPath; PMID 7876093]; [this gene product] [HINT, NetPath; PMID 25785725, 26929380, 27487821, 32913054, 36938943, 37307624, 11278302, 9545258]

Intercellular roles and location: intracellular, receptor
NetPath pathways: Transforming growth factor beta (TGF-beta) receptor; Tumor necrosis factor (TNF) alpha

Target: TRAP1
Identifier: Q12931
Protein name: Heat shock protein 75 kDa, mitochondrial